Organism: Escherichia coli O139:H28 (strain E24377A / ETEC)

Sub-pathway: 1,4-dihydroxy-2-naphthoate from chorismate
Step 2 of 7: 2-succinyl-5-enolpyruvyl-6-hydroxy-3-cyclohexene-1-carboxylate synthase, gene menD (EcE24377A_2560), UniProt A7ZP83, EC 2.2.1.9
  isochorismate + 2-oxoglutarate + H(+) = 5-enolpyruvoyl-6-hydroxy-2-succinyl-cyclohex-3-ene-1-carboxylate + CO2 [RHEA:25593]
  Cofactors: Mg(2+), Mn(2+), thiamine diphosphate
  Evidence for the pathway: by sequence model
Step 3 of 7: 2-succinyl-6-hydroxy-2,4-cyclohexadiene-1-carboxylate synthase, gene menH (EcE24377A_2559), UniProt A7ZP82, EC 4.2.99.20
  5-enolpyruvoyl-6-hydroxy-2-succinyl-cyclohex-3-ene-1-carboxylate = (1R,6R)-6-hydroxy-2-succinyl-cyclohexa-2,4-diene-1-carboxylate + pyruvate [RHEA:25597]
  Evidence for the pathway: by sequence model
Step 4 of 7: o-succinylbenzoate synthase, gene menC (EcE24377A_2557), UniProt A7ZP80, EC 4.2.1.113
  (1R,6R)-6-hydroxy-2-succinyl-cyclohexa-2,4-diene-1-carboxylate = 2-succinylbenzoate + H2O [RHEA:10196]
  Cofactors: a divalent metal cation
  Evidence for the pathway: by sequence model

Pathway: 1,4-dihydroxy-2-naphthoate biosynthesis (quinol/quinone metabolism) in Escherichia coli O139:H28 (strain E24377A / ETEC).
